Heterotrimeric G protein complex (GNAI1, GNB5, GNG11)
Homo sapiens, CORUM

Synonyms: GNAI1-GNB5-GNG11 complex; G protein alpha-beta-gamma trimer; G-protein alphai1-beta5-gamma11 complex
Functions: heterotrimeric G-protein complex; signal transduction; regulation of G protein-coupled receptor signaling pathway
Cell line: Sf9 cells
Purification: coimmunoprecipitation
Reference: PMID 25733868

Subunits (3):
- GNAI1 (G protein subunit alpha i1): Guanine nucleotide-binding protein G(i) subunit alpha-1
- GNG11 (G protein subunit gamma 11): Guanine nucleotide-binding protein G(I)/G(S)/G(O) subunit gamma-11
- GNB5 (G protein subunit beta 5): Guanine nucleotide-binding protein subunit beta-5
